KDELR2: pathway-derived functional interactions
Reactome functional interaction network. Organism: Homo sapiens.

- KDELR2 is acted on by [activation, same complex, shared input] ARFGAP1, ARFGAP3.
- KDELR2 is acted on by [activation] ARAP1, ARAP2, ARHGAP5, ARHGAP6, ASAP1, CHN1, GPLD1.
- KDELR2 is functionally linked, without direction, to [same complex, shared input] ARCN1, ARF4, ARFGAP2, BNIP1, CENPE, CLTA, CLTB, COPA, COPB1, COPB2, COPE, COPG1, COPG2, COPZ1, COPZ2, GBF1, KIF11, KIF15, KIF18A, KIF22, KIF23, KIF26A, KIF2A, KIF2B, KIF2C, KIF3A, KIF3B, KIF3C, KIF4A, KIF4B, KIF5A, KIFAP3, KLC1, KLC2, NBAS, RAB1B, RACGAP1, RINT1, SEC22B, STX18, TMED10, TMED2, TMED3, TMED7, TMED9, USE1, ZW10.
- KDELR2 is functionally linked, without direction, to [same reaction] NCF2.